A lipid-related gene of Saccharomyces cerevisiae S288c (LIPID MAPS Proteome Database).

KEGG pathways: RNA degradation
GO process: regulation of transcription from RNA polymerase II promoter (IPI); transcription, DNA-templated (IEA)
GO component: cytoplasm (IEA); nucleus (IEA)
Domains: Pleckstrin homology domain; Pleckstrin homology-like domain

This is CAF120, Caf120p (Saccharomyces cerevisiae S288c).